3alpha-hydroxy-ent-sandaracopimardiene (cpd35374) in ModelSEED biochemistry

formula C20H32O, charge 0, mass 288.472; SMILES C=C[C@@]1(C)C=C2CC[C@@H]3C(C)(C)[C@H](O)CC[C@@]3(C)[C@@H]2CC1; InChIKey ATQOOBSXQVRQPY-GNVJSZRZSA-N

Synonyms: (3alpha,5beta,9beta,10alpha)-pimara-8(14),15-dien-3-ol; ent-sandaracopimaradien-3beta-ol

MetaCyc CPD-16610; ChEBI 78255

Formed in:
- O2 + (+)-Sandaracopimaradiene + Reduced flavin <=> H2O + H+ + Flavin + 3alpha-hydroxy-ent-sandaracopimardiene (rxn41234, EC 1.14.14.70)
- O2 + (+)-Sandaracopimaradiene + reduced [NADPH--hemoprotein reductase] <=> H2O + H+ + 3alpha-hydroxy-ent-sandaracopimardiene + oxidized [NADPH--hemoprotein reductase] (rxn51393)
Consumed in:
- O2 + Reduced flavin + 3alpha-hydroxy-ent-sandaracopimardiene <=> H2O + H+ + Flavin + oryzalexin D (rxn42546, EC 1.14.14.123)
- O2 + Reduced flavin + 3alpha-hydroxy-ent-sandaracopimardiene <=> H2O + H+ + Flavin + oryzalexin E (rxn44909, EC 1.14.14.122)
- O2 + 3alpha-hydroxy-ent-sandaracopimardiene + reduced [NADPH--hemoprotein reductase] <=> H2O + H+ + oryzalexin E + oxidized [NADPH--hemoprotein reductase] (rxn51394)
- O2 + 3alpha-hydroxy-ent-sandaracopimardiene + reduced [NADPH--hemoprotein reductase] <=> H2O + H+ + oryzalexin D + oxidized [NADPH--hemoprotein reductase] (rxn51395)